Pathway figure: CHOP and the endoplasmic reticulum stress response in myelinating glia
Paper: CHOP and the endoplasmic reticulum stress response in myelinating glia. Alexander Gow, et al. Curr Opin Neurobiol. ;19(5):505-510. PMC2787654, Figure 1
Text mining of the figure suggests these Homo sapiens genes: DDIT3, PPP1R15A, ATF4, EIF2AK3

Caption: Changes in protein flux through the secretory pathway trigger signaling from ER-resident receptors including IRE1, ATF6 and PERK. The major components detailed in the text are shown for the PERK pathway, and the schematic summarizes the results of several in vivo studies in oligodendrocytes. Thus, perturbing the functions of PERK, eIF2 or CHOP exacerbates disease symptoms. These components normally fulfill adaptive functions to enable cells to re-establish homeostasis (green). In contrast, perturbing the function of GADD34 reduces disease symptoms, indicating that this protein normally serves to increase cell sensitivity to the effects of protein misfolding. As such, this activity can be, perhaps paradoxically, interpreted as maladaptive; however, the greater risk of apoptosis is offset because the cell is able to grow and function effectively.
